PSPC1 (Homo sapiens): relations recorded in Comparative Toxicogenomics Database
Pathway Commons computed the links between genes from records about chemicals. Many just mean that two genes share a chemical or a treatment in the cited papers.

PSPC1 has its expression controlled by FGF2 [PMID 37664457]; NOG [PMID 27188386].
PSPC1 is affected by 14-Deoxy-11,12-didehydroandrographolide [PMID 22101062]; 17beta-estradiol [PMID 15598610, 22574217]; 2,2',4,4'-Tetrabromodiphenyl ether [PMID 31675489]; 2,3,7,8-tetrachlorodibenzodioxine [PMID 22903824]; 2,4,6-tribromophenol [PMID 31675489]; Arsenic Trioxide [PMID 19364129]; Bisphenol B [PMID 34186270]; N(alpha)-methyl-L-tryptophan [PMID 31054353]; N-methyl-4-phenylpyridinium [PMID 24810058]; Resveratrol [PMID 23557933]; Vincristine [PMID 23649840]; aflatoxin B1 [PMID 27153756, 33354967]; benzo[a]pyrene diol epoxide I [PMID 20018196]; benzo[e]pyrene [PMID 30157460]; bisphenol A [PMID 31675489, 33376534]; bisphenol F [PMID 34186270]; butanal [PMID 26079696]; cadmium dichloride [PMID 25596134, 33453195]; chloroacetaldehyde [PMID 25596134]; cidofovir anhydrous [PMID 25596134]; cisplatin [PMID 20540955]; clodronic acid [PMID 25596134]; copper(II) sulfate [PMID 19549813]; crocidolite asbestos [PMID 18687144, 25351596]; cyclosporin A [PMID 21632981, 27989131].
PSPC1 is affected by daidzein [PMID 27424125]; daidzein 7-O-beta-D-glucoside [PMID 27424125]; decabromodiphenyl ether [PMID 31675489]; deoxynivalenol [PMID 31863870]; dioxygen [PMID 25596134]; dorsomorphin [PMID 27188386]; doxorubicin [PMID 29803840]; ethyl methanesulfonate [PMID 23649840]; formaldehyde [PMID 23649840]; genistein [PMID 27424125]; genistein 7-O-beta-D-glucoside [PMID 27424125]; glycitein [PMID 27424125]; glycitin [PMID 27424125]; ifosfamide [PMID 25596134]; ivermectin [PMID 32959892]; methapyrilene [PMID 30157460]; methyl methanesulfonate [PMID 23649840]; ozone [PMID 35430440]; pentanal [PMID 26079696]; perfluorooctanoic acid [PMID 36326898]; progesterone [PMID 18037150]; ribonucleotide; silicon dioxide [PMID 25351596]; sodium arsenite [PMID 30528433]; temozolomide [PMID 31758290].
PSPC1 is affected by valproic acid [PMID 25979313, 26272509, 27188386].